Curated chemical-gene interactions, Comparative Toxicogenomics Database (part 1 of 2)
Organism: Homo sapiens

The compound results in decreased activity of protein:
- NFKB1 (PMID 18922898)
- NOX1 (PMID 16393473)
- POR (PMID 31356851)

The compound results in decreased expression of protein:
- ACTA2 (PMID 30502394)
- HIF1A (PMID 23144690)

The compound results in decreased susceptibility to protein:
- IL1B, TNF (PMID 21211511)

The compound results in increased activity of protein:
- CASP8 (PMID 33577942)

The compound results in decreased secretion of protein:
- HMGB1 (PMID 30502394)

Interactions in context:
- the compound promotes the reaction [mangostin results in decreased expression of ACTA2 protein] (PMID 30502394)
- mangostin promotes the reaction [the compound results in decreased expression of ACTA2 protein] (PMID 30502394)
- the compound inhibits the reaction [Indinavir results in decreased expression of ADIPOQ protein] (PMID 17668557)
- the compound inhibits the reaction [Lopinavir results in decreased expression of ADIPOQ protein] (PMID 17668557)
- the compound inhibits the reaction [Nelfinavir results in decreased expression of ADIPOQ protein] (PMID 17668557)
- the compound inhibits the reaction [Ritonavir results in decreased expression of ADIPOQ protein] (PMID 17668557)
- the compound inhibits the reaction [Cadmium results in increased phosphorylation of AKT1 protein] (PMID 26514923)
- the compound inhibits the reaction [ALB protein results in increased abundance of Hydrogen Peroxide] (PMID 11961005)
- the compound inhibits the reaction [Resveratrol affects the expression of BCL2 protein] (PMID 31151226)
- the compound inhibits the reaction [IL18 protein results in increased expression of BSG mRNA] (PMID 19561311)
- the compound inhibits the reaction [TNF protein results in increased cleavage of and results in increased activity of CASP1 protein] (PMID 23940760)
- the compound inhibits the reaction [Arsenic Trioxide results in increased activity of CASP3 protein] (PMID 12754411)
- the compound inhibits the reaction [Docetaxel results in increased activity of CASP3 protein] (PMID 15331178)
- the compound inhibits the reaction [ganoderic acid analog results in increased activity of CASP3 protein] (PMID 26282491)
- the compound inhibits the reaction [ganoderic acid T analog results in increased activity of CASP3 protein] (PMID 26282491)
- the compound inhibits the reaction [ganoderic acid T results in increased activity of CASP3 protein] (PMID 26282491)
- the compound inhibits the reaction [Patulin results in increased activity of CASP3 protein] (PMID 33577942)
- the compound inhibits the reaction [Patulin results in increased activity of CASP8 protein] (PMID 33577942)
- the compound inhibits the reaction [ganoderic acid analog results in increased activity of CASP9 protein] (PMID 26282491)
- the compound inhibits the reaction [ganoderic acid T analog results in increased activity of CASP9 protein] (PMID 26282491)
- the compound inhibits the reaction [ganoderic acid T results in increased activity of CASP9 protein] (PMID 26282491)
- the compound inhibits the reaction [Patulin results in increased activity of CASP9 protein] (PMID 33577942)
- the compound inhibits the reaction [Patulin results in decreased activity of CAT protein] (PMID 33577942)
- the compound inhibits the reaction [Glucose results in increased expression of CCL2 mRNA] (PMID 16600694)
- the compound inhibits the reaction [Glucose results in increased secretion of CCL2 protein] (PMID 16600694)
- the compound inhibits the reaction [Indinavir results in increased expression of CCL2 protein] (PMID 17668557)
- the compound inhibits the reaction [Lopinavir results in increased expression of CCL2 protein] (PMID 17668557)
- the compound inhibits the reaction [Nelfinavir results in increased expression of CCL2 protein] (PMID 17668557)
- the compound inhibits the reaction [Ritonavir results in increased expression of CCL2 protein] (PMID 17668557)
- the compound inhibits the reaction [TNF protein results in increased expression of CCL2 mRNA] (PMID 14576080)
- the compound inhibits the reaction [4-(N-methyl-N-nitrosamino)-1-(3-pyridyl)-1-butanone results in increased expression of CCND1 mRNA] (PMID 28321046)
- [CD40LG protein binds to and co-treated with CD40LG protein binds to and co-treated with CD40LG protein binds to and co-treated with the compound] inhibits the reaction [Oxygen deficiency results in increased abundance of Reactive Oxygen Species] (PMID 22295117)
- the compound inhibits the reaction [Tetradecanoylphorbol Acetate results in increased expression of CDKN1A protein] (PMID 15978937)
- the compound inhibits the reaction [acetylleucyl-leucyl-norleucinal results in increased expression of CXCL8 mRNA] (PMID 12208513)
- the compound inhibits the reaction [benzyloxycarbonylleucyl-leucyl-leucine aldehyde results in increased expression of CXCL8 mRNA] (PMID 12208513)
- the compound inhibits the reaction [cadmium sulfate results in increased secretion of CXCL8 protein] (PMID 22142850)
- the compound inhibits the reaction [IL1B protein results in increased expression of CXCL8 mRNA] (PMID 27393034)
- the compound inhibits the reaction [lactacystin results in increased expression of CXCL8 mRNA] (PMID 12208513)
- the compound inhibits the reaction [MG 262 results in increased expression of CXCL8 mRNA] (PMID 12208513)
- the compound inhibits the reaction [Nicotine results in increased expression of CXCL8 mRNA] (PMID 34890707)
- the compound inhibits the reaction [Nicotine results in increased secretion of CXCL8 protein] (PMID 34890707)
- the compound inhibits the reaction [Aflatoxin B1 results in increased expression of CYBB protein] (PMID 34396909)
- the compound inhibits the reaction [[Paraquat co-treated with Maneb] results in increased expression of CYBB mRNA] (PMID 30797899)
- the compound inhibits the reaction [S100B protein results in increased expression of CYBB mRNA] (PMID 17327432)
- the compound inhibits the reaction [Nicotine results in increased expression of CYP1A1 mRNA] (PMID 34171359)
- the compound inhibits the reaction [sodium arsenite promotes the reaction [6-formylindolo(3,2-b)carbazole results in increased expression of CYP1A1 mRNA]] (PMID 26535918)
- the compound inhibits the reaction [4-(N-methyl-N-nitrosamino)-1-(3-pyridyl)-1-butanone results in increased expression of DKK1 mRNA] (PMID 28321046)
- the compound inhibits the reaction [Glucose promotes the reaction [EDN1 protein results in increased chemical synthesis of Inositol 1,4,5-Trisphosphate]] (PMID 20691780)
- the compound inhibits the reaction [Streptozocin promotes the reaction [EDN1 protein results in increased chemical synthesis of Inositol 1,4,5-Trisphosphate]] (PMID 20691780)
- the compound inhibits the reaction [Cadmium results in increased phosphorylation of EGFR protein] (PMID 26514923)
- the compound inhibits the reaction [IL1B promotes the reaction [EP300 protein binds to RELA protein]] (PMID 19281832)
- the compound inhibits the reaction [Air Pollutants results in increased expression of F3 mRNA] (PMID 24752501)
- the compound inhibits the reaction [Particulate Matter results in increased expression of F3 mRNA] (PMID 24752501)
- the compound inhibits the reaction [Glucose results in increased secretion of FN1 protein] (PMID 15086456)
- the compound inhibits the reaction [TNF protein results in increased expression of and results in increased secretion of FN1 protein] (PMID 16632126)
- the compound inhibits the reaction [TNF protein results in increased expression of FN1 mRNA] (PMID 16632126)
- the compound inhibits the reaction [VEGFA protein results in increased phosphorylation of FOXO1 protein] (PMID 15308628)
- the compound inhibits the reaction [Patulin results in decreased activity of GSR protein] (PMID 33577942)
- the compound inhibits the reaction [Tetradecanoylphorbol Acetate results in decreased expression of GYPA protein] (PMID 20523355)
- the compound inhibits the reaction [Aflatoxin B1 results in increased expression of H2AX protein] (PMID 34396909)
- the compound inhibits the reaction [niraparib results in increased expression of H2AX protein] (PMID 34396909)
- the compound inhibits the reaction [[Arsenic results in increased abundance of Reactive Oxygen Species] which results in increased expression of HIF1A protein] (PMID 21687637)
- the compound inhibits the reaction [[[Arsenic results in increased abundance of Reactive Oxygen Species] which results in increased expression of HIF1A protein] which results in increased expression of VEGFA mRNA] (PMID 21687637)
- the compound inhibits the reaction [Cadmium Chloride results in increased expression of HIF1A protein] (PMID 21984483)
- the compound promotes the reaction [mangostin results in decreased secretion of HMGB1 protein] (PMID 30502394)
- mangostin promotes the reaction [the compound results in decreased secretion of HMGB1 protein] (PMID 30502394)
- the compound inhibits the reaction [Cadmium Chloride results in increased activity of HMOX1 protein] (PMID 20934533)
- the compound inhibits the reaction [Cadmium Chloride results in increased expression of HMOX1 mRNA] (PMID 20934533)
- the compound inhibits the reaction [Cadmium Chloride results in increased expression of HMOX1 protein] (PMID 20934533)
- the compound inhibits the reaction [mevastatin results in increased expression of HMOX1 protein] (PMID 39431643)
- the compound inhibits the reaction [phenethyl isothiocyanate results in increased expression of HMOX1 protein] (PMID 26945724)
- the compound inhibits the reaction [2,4,5,2',4',5'-hexachlorobiphenyl results in increased expression of ICAM1 protein] (PMID 19632255)
- the compound inhibits the reaction [IGF1 protein results in increased expression of ZNF143 protein] (PMID 20733350)
- the compound inhibits the reaction [IL18 protein results in increased abundance of Reactive Oxygen Species] (PMID 19561311)
- the compound inhibits the reaction [Asbestos, Crocidolite results in increased secretion of IL1B protein] (PMID 18403674)
- the compound inhibits the reaction [IL1B protein affects the localization of NCF1 protein] (PMID 19281832)
- the compound inhibits the reaction [IL1B protein results in increased abundance of Reactive Oxygen Species] (PMID 19281832, 27393034)
- the compound inhibits the reaction [IL1B protein results in increased abundance of Superoxides] (PMID 21211511)
- the compound inhibits the reaction [IL1B protein results in increased expression of MMP13 mRNA] (PMID 21211511)
- the compound inhibits the reaction [IL1B protein results in increased expression of MMP13 protein] (PMID 21211511)
- the compound inhibits the reaction [IL1B protein results in increased expression of RELA protein modified form] (PMID 27393034)
- the compound inhibits the reaction [IL1B protein results in increased expression of VCAM1 mRNA] (PMID 19281832)
- the compound inhibits the reaction [IL1B protein results in increased expression of VCAM1 protein] (PMID 19281832)
- the compound inhibits the reaction [TNF protein results in increased secretion of IL1B protein] (PMID 23940760)
- the compound inhibits the reaction [Uric Acid results in increased secretion of IL1B protein] (PMID 18403674)
- the compound inhibits the reaction [Indinavir results in increased expression of IL6 protein] (PMID 17668557)
- the compound inhibits the reaction [Lopinavir results in increased expression of IL6 protein] (PMID 17668557)
- the compound inhibits the reaction [Nelfinavir results in increased expression of IL6 protein] (PMID 17668557)
- the compound inhibits the reaction [Oxygen deficiency results in increased expression of IL6 mRNA] (PMID 11950692)
- the compound inhibits the reaction [Ritonavir results in increased expression of IL6 protein] (PMID 17668557)
- the compound inhibits the reaction [INS protein results in increased expression of TRPC6 protein] (PMID 22031853)
- the compound inhibits the reaction [Tetradecanoylphorbol Acetate results in increased expression of ITGA2B protein] (PMID 20523355)
- the compound inhibits the reaction [Fatty Acids, Nonesterified results in increased expression of ITGAM mRNA] (PMID 16357311)
- the compound inhibits the reaction [Tetradecanoylphorbol Acetate results in increased expression of ITGB3 protein] (PMID 20523355)
- the compound inhibits the reaction [Indinavir results in decreased expression of LEP protein] (PMID 17668557)
- the compound inhibits the reaction [Lopinavir results in decreased expression of LEP protein] (PMID 17668557)
- the compound inhibits the reaction [Nelfinavir results in decreased expression of LEP protein] (PMID 17668557)
- the compound inhibits the reaction [Ritonavir results in decreased expression of LEP protein] (PMID 17668557)
- the compound inhibits the reaction [[Arsenic results in increased abundance of Reactive Oxygen Species] which results in increased phosphorylation of and results in increased activity of MAPK1 protein] (PMID 21687637)
- the compound inhibits the reaction [Cadmium Chloride results in increased activity of MAPK1 protein] (PMID 19429262)
- the compound inhibits the reaction [Cadmium Chloride results in increased phosphorylation of and results in increased activity of MAPK1 protein] (PMID 21984483)
- the compound inhibits the reaction [Cadmium results in increased phosphorylation of MAPK1 protein] (PMID 26514923)
- the compound inhibits the reaction [cadmium sulfate results in increased phosphorylation of and results in increased activity of MAPK1 protein] (PMID 22142850)
- the compound inhibits the reaction [[Lipopolysaccharides results in increased abundance of Reactive Oxygen Species] which results in increased phosphorylation of MAPK1 protein] (PMID 21391979)
- the compound inhibits the reaction [Nicotine results in increased phosphorylation of MAPK1 protein] (PMID 34890707)
- the compound inhibits the reaction [Particulate Matter results in increased phosphorylation of MAPK1 protein] (PMID 16571865)
- the compound inhibits the reaction [tetrabromobisphenol A results in increased phosphorylation of MAPK1 protein] (PMID 30766661)
- the compound inhibits the reaction [Tetradecanoylphorbol Acetate results in increased phosphorylation of MAPK1 protein] (PMID 15978937, 19804834)
- the compound inhibits the reaction [TNF protein results in increased phosphorylation of MAPK1 protein] (PMID 16632126)
- the compound inhibits the reaction [Homocysteine results in increased phosphorylation of MAPK14 protein] (PMID 19767766)
- the compound inhibits the reaction [[Arsenic results in increased abundance of Reactive Oxygen Species] which results in increased phosphorylation of and results in increased activity of MAPK3 protein] (PMID 21687637)
- the compound inhibits the reaction [Cadmium Chloride results in increased activity of MAPK3 protein] (PMID 19429262)
- the compound inhibits the reaction [Cadmium Chloride results in increased phosphorylation of and results in increased activity of MAPK3 protein] (PMID 21984483)
- the compound inhibits the reaction [Cadmium results in increased phosphorylation of MAPK3 protein] (PMID 26514923)
- the compound inhibits the reaction [cadmium sulfate results in increased phosphorylation of and results in increased activity of MAPK3 protein] (PMID 22142850)
- the compound inhibits the reaction [[Lipopolysaccharides results in increased abundance of Reactive Oxygen Species] which results in increased phosphorylation of MAPK3 protein] (PMID 21391979)
- the compound inhibits the reaction [Nicotine results in increased phosphorylation of MAPK3 protein] (PMID 34890707)
- the compound inhibits the reaction [Particulate Matter results in increased phosphorylation of MAPK3 protein] (PMID 16571865)
- the compound inhibits the reaction [tetrabromobisphenol A results in increased phosphorylation of MAPK3 protein] (PMID 30766661)
- the compound inhibits the reaction [Tetradecanoylphorbol Acetate results in increased phosphorylation of MAPK3 protein] (PMID 15978937, 19804834)
- the compound inhibits the reaction [TNF protein results in increased phosphorylation of MAPK3 protein] (PMID 16632126)
- the compound inhibits the reaction [Cadmium results in increased phosphorylation of MAPK8 protein] (PMID 26514923)
- the compound inhibits the reaction [[Lipopolysaccharides results in increased abundance of Reactive Oxygen Species] which results in increased phosphorylation of MAPK8 protein] (PMID 21391979)
- the compound inhibits the reaction [tetrabromobisphenol A results in increased phosphorylation of MAPK8 protein] (PMID 30766661)
- the compound inhibits the reaction [Cadmium results in increased phosphorylation of MAPK9 protein] (PMID 26514923)
- the compound inhibits the reaction [[Lipopolysaccharides results in increased abundance of Reactive Oxygen Species] which results in increased phosphorylation of MAPK9 protein] (PMID 21391979)
- the compound inhibits the reaction [tetrabromobisphenol A results in increased phosphorylation of MAPK9 protein] (PMID 30766661)
- the compound inhibits the reaction [Particulate Matter results in increased expression of MMP1 mRNA] (PMID 17449795)
- the compound inhibits the reaction [Vehicle Emissions results in increased expression of MMP1 mRNA] (PMID 17449795)
- the compound inhibits the reaction [TNF protein results in increased expression of MMP13 mRNA] (PMID 21211511)
- the compound inhibits the reaction [TNF protein results in increased expression of MMP13 protein] (PMID 21211511)
- the compound inhibits the reaction [Hydrogen Peroxide results in increased expression of MMP9 mRNA] (PMID 26514923)
- the compound inhibits the reaction [tetrabromobisphenol A results in increased expression of MMP9 mRNA] (PMID 30766661)
- the compound inhibits the reaction [Tetradecanoylphorbol Acetate results in increased activity of MMP9 protein] (PMID 19804834)
- the compound inhibits the reaction [manganese chloride promotes the reaction [N-Formylmethionine Leucyl-Phenylalanine results in increased activity of MPO protein]] (PMID 22906169)
- the compound inhibits the reaction [Resveratrol affects the expression of MYC protein] (PMID 31151226)
- the compound inhibits the reaction [mevastatin results in increased phosphorylation of NCF1 protein] (PMID 39431643)
- the compound inhibits the reaction [[sodium arsenite results in increased abundance of arsenite] which affects the localization of NFATC1 protein] (PMID 22564430)
- the compound inhibits the reaction [phenethyl isothiocyanate affects the localization of NFE2L2 protein] (PMID 26945724)
- the compound inhibits the reaction [Oxygen deficiency promotes the reaction [RELA protein binds to NFKB1 protein]] (PMID 11950692)
- the compound inhibits the reaction [Oxygen deficiency results in decreased expression of NOS3 protein] (PMID 26906511)
- the compound inhibits the reaction [[Paraquat co-treated with Maneb] results in increased expression of NOX1 mRNA] (PMID 30797899)
- [the compound results in decreased activity of NOX1 protein] inhibits the reaction [2-amino-1-methyl-6-phenylimidazo(4,5-b)pyridine results in increased abundance of Reactive Oxygen Species] (PMID 22307971)
- [the compound results in decreased activity of NOX1 protein] which results in decreased susceptibility to 2-amino-1-methyl-6-phenylimidazo(4,5-b)pyridine (PMID 22307971)
- the compound inhibits the reaction [Oxygen deficiency results in increased expression of NOX4 protein] (PMID 26906511)
- the compound inhibits the reaction [Cadmium Chloride results in increased activity of POR protein] (PMID 20934533)
- the compound inhibits the reaction [[POR protein results in increased metabolism of Diquat] which results in increased abundance of Hydrogen Peroxide] (PMID 21215309)
- the compound inhibits the reaction [[POR protein results in increased metabolism of Diquat] which results in increased abundance of Superoxides] (PMID 21215309)
- the compound inhibits the reaction [[POR protein results in increased metabolism of Diquat] which results in increased metabolism of NADP] (PMID 21215309)
- the compound inhibits the reaction [[POR protein results in increased metabolism of Diquat] which results in increased metabolism of Oxygen] (PMID 21215309)
- the compound inhibits the reaction [[POR protein results in increased metabolism of Paraquat] which results in increased abundance of Hydrogen Peroxide] (PMID 21215309)
- the compound inhibits the reaction [[POR protein results in increased metabolism of Paraquat] which results in increased abundance of Superoxides] (PMID 21215309)
- the compound inhibits the reaction [[POR protein results in increased metabolism of Paraquat] which results in increased metabolism of NADP] (PMID 21215309)
- the compound inhibits the reaction [[POR protein results in increased metabolism of Paraquat] which results in increased metabolism of Oxygen] (PMID 21215309)
- the compound inhibits the reaction [Pt(O,O'-acac)(gamma-acac)(DMS) affects the localization of PRKCD protein] (PMID 21420390)
- the compound inhibits the reaction [Ursodeoxycholic Acid results in increased localization of PRKCD protein] (PMID 21362627)
- the compound inhibits the reaction [Pt(O,O'-acac)(gamma-acac)(DMS) affects the localization of PRKCE protein] (PMID 21420390)
- the compound inhibits the reaction [2-aminodiphenyl results in increased expression of PTGS2 protein] (PMID 22288910)
- the compound inhibits the reaction [Tetradecanoylphorbol Acetate results in increased expression of PTGS2 protein] (PMID 19804834)
- the compound inhibits the reaction [VEGFA protein affects the localization of RELA protein] (PMID 15308628)
- the compound inhibits the reaction [Cadmium Chloride results in increased phosphorylation of and results in increased activity of RPS6KB1 protein] (PMID 21984483)
- the compound inhibits the reaction [Tobacco Smoke Pollution results in decreased expression of SCARB1 protein] (PMID 22442701)
- the compound inhibits the reaction [erastin results in increased expression of SESN2 protein] (PMID 31323261)
- the compound inhibits the reaction [Tetradecanoylphorbol Acetate results in increased expression of SOD2 mRNA] (PMID 10601319, 21705328)
- the compound inhibits the reaction [Cadmium Chloride results in increased phosphorylation of and results in increased activity of STAT3 protein] (PMID 19429262)
- the compound inhibits the reaction [Tetradecanoylphorbol Acetate results in increased phosphorylation of STAT3 protein] (PMID 20523355)
- the compound inhibits the reaction [THPO protein results in increased phosphorylation of STAT3 protein] (PMID 20523355)
- the compound inhibits the reaction [Tetradecanoylphorbol Acetate results in increased phosphorylation of STAT5A protein] (PMID 20523355)
- the compound inhibits the reaction [THPO protein results in increased phosphorylation of STAT5A protein] (PMID 20523355)
- the compound inhibits the reaction [4-cresol sulfate results in increased expression of and results in increased secretion of TGFB1 protein] (PMID 23325087)
- the compound inhibits the reaction [TNF protein results in increased abundance of Hydrogen Peroxide] (PMID 19608869)
- the compound inhibits the reaction [TNF protein results in increased abundance of Reactive Oxygen Species] (PMID 23940760)

Compound: diphenyleneiodonium (MeSH C007517)
